Ligand: Q4G0C2
Organism: Mus musculus

Receptors in cell-cell communication lists:
F2r (Proteinase-activated receptor 1): listed by OmniPath ligrecextra; stimulation
F2rl1 (Proteinase-activated receptor 2): listed by OmniPath ligrecextra; stimulation; PMID 10978167
F2rl2 (Proteinase-activated receptor 3): listed by OmniPath ligrecextra; stimulation
F2rl3 (Proteinase-activated receptor 4): listed by OmniPath ligrecextra; stimulation
G3XA13: listed by OmniPath ligrecextra; stimulation